Reaction: S-adenosyl-L-methionine:N-methylornithine-lipid N-methyltransferase
KEGG reaction R11799

Equation
S-Adenosyl-L-methionine + N-Methylornithine lipid <=> S-Adenosyl-L-homocysteine + N,N-Dimethylornithine lipid

Compounds
  S-Adenosyl-L-methionine (C00019, C15H22N6O5S)
  S-Adenosyl-L-homocysteine (C00021, C14H20N6O5S)
  N-Methylornithine lipid (C21673, C10H16N2O5R2)
  N,N-Dimethylornithine lipid (C21674, C11H18N2O5R2)

Substrate-product pairs
  S-Adenosyl-L-methionine / S-Adenosyl-L-homocysteine (RC00003)
  N-Methylornithine lipid / N,N-Dimethylornithine lipid (RC00181)

Enzymes
  ornithine lipid N-methyltransferase (EC 2.1.1.344)

Orthologs
  ornithine lipid N-methyltransferase (olsG, K22309)

Comment
  the second step of three-step reaction (see R11797, R11798+R11799+R11800)

Cross-references
  RHEA: 55035
